Breast cancer
Organism: Homo sapiens
Source: CPAD, cancer

Members (143):
- ADAM10, ADAMTS6, ADGRF5, AKR1B10, ANXA2, ARF1, ATP6V1C1, AURKA, BANP, BCAR1, BDKRB1, BLID, BMP6, C1GALT1, CA12, CAV1, CCL19, CCN5, CCR10, CCR7, CD274, CDC42, CDK1, CDK2, CDK5R1, CEBPA, CEBPB, CNOT9, CX3CL1, CXCL12, CXCL8, CXCR4, DDIAS, DEF6, DLG5, EFEMP1, EGF, EIF3C, EIF3D, ELL3, EMILIN2, ESR2, FBP1, FGF2, FGF7, FLI1, FLNA, FOXH1, FZD1, G3BP1
- GLI1, GPER1, GPR68, HEPACAM, HGF, HNRNPA2B1, HSPA5, IGF1, IL13RA2, IL17A, IL18, IL25, IL7, ILK, ING5, INPPL1, KLF10, KLF6, KLK5, KRT19, LAMTOR5, LDHA, LEP, LGALS1, LHX6, LIF, LIFR, LMO2, MMD, MTDH, MYB, MYLK, NDRG2, NES, NGB, NHERF1, NMU, NNMT, NODAL, NOP14, NRBP1, OIP5, OLR1, ORAI3, P2RX7, PCGF2, PINX1, PKM, PLA2G1B, PLA2G4C
- PPARG, PRKAB1, PRKCD, PRKD1, PRL, PTP4A3, PYGO2, RABGEF1, RAC3, RAD21, RAP2B, RGS2, RHOA, RPS6KA2, RPS6KA6, S100A16, SEMA3B, SFRP1, SIAH1, SLC2A1, SMARCE1, SNCG, SOX1, SPHK1, SPP1, STC1, STK11, THUMPD1, TLR3, TLR4, TM4SF1, TNFSF11, TP53, TRAF4, TRIM16, TRPM7, TRPM8, TSG101, UCHL1, USP21, WDR26, WWOX, YBX1